# TP53RK (TP53 regulating kinase)

Organism: Homo sapiens
Source: iPTMnet

Substrates (phosphorylation sites) (1):
- TP53 (tumor protein p53): S15 (SIGNOR); PMID 17712528
